Organism: Homo sapiens

Regulation collected from pathway and interaction resources:
- AKT1 (RAC-alpha serine/threonine-protein kinase) inhibits [this gene product] [InnateDB, PhosphoSite, SIGNOR, iPTMnet; PMID 15998322]
- ESR2 (Estrogen receptor beta) regulates transcription of [this gene product] [PAZAR; PMID 21235772]
- FOXP3 (Forkhead box protein P3) regulates transcription of [this gene product] [HTRIdb; PMID 20554955]
- Phosphorylation at Ser241 by AKT1 [PhosphoSite, SIGNOR; PMID 15998322]
- Binding partners, no direction known: RAB27A [HINT, HPRD, HuRI, InnateDB, IntAct, Lit-BM-17; PMID 11773082, 11980908, 15998322, 33961781, 12590134, 32296183]

Intercellular roles and location: intracellular, plasma membrane

Target: SYTL1
Identifier: Q8IYJ3
Protein name: Synaptotagmin-like protein 1